Organism: Pseudomonas aeruginosa PAO1
Location: Cytoplasmic
General function: metabolic process
Specific function: oxidoreductase activity

Protein: probable short-chain dehydrogenase (PA2918)